Cysteine dioxygenase type 1 (CDO1): Its functional role in physiological and pathophysiological processes
Cysteine dioxygenase type 1 (CDO1): Its functional role in physiological and pathophysiological processes. Min Chen, et al. Genes Dis. 2023 May;10(3):877-890. PMC10308199, F3

CDO1 catalyzes the metabolic pathway of cysteine. CDO1 can transfer two oxygen atoms of oxygen to the sulfur of cysteine, forming CSA. CSA is converted to hypotaurine by CSAD; hypotaurine is eventually oxidated to taurine by HDH. In addition, CSA is transaminated by GOT1 to produce β-sulfinylpyruvate, which spontaneously dissociates to give rise to pyruvate and sulfite. Sulfite is further oxidized to by SUOX. On the other hand, CDO1 reduces the synthesis of GSH and H2S by promoting cysteine metabolism. CSA, cysteine sulfinic acid CSAD, cysteine sulfinate decarboxylase; HDH, hypotaurine dehydrogenase; GOT1, cytosolic aspartate aminotransferase; , sulfate; SUOX, sulfite oxidase.

Candidate Homo sapiens genes, from OCR of the figure and alias matching: GOT1, SUOX, CDO1, CSAD
